Reactions of EC class 5.4.1 outside named pathways (BKMS-react)

1. 2-Lysolecithin = 3-lysolecithin
   enzyme: Lysolecithin acylmutase (EC 5.4.1.1)
   note: natural substrates
   ids: KEGG R03334; MetaCyc LYSOLECITHIN-ACYLMUTASE-RXN; BRENDA BR15
2. (S-diacyl-sn-glyceryl)-L-cysteinyl-[apolipoprotein] = N-acyl-[lipoprotein]-(S-acylglyceryl)-L-cysteine + H+
   enzyme:  (EC 5.4.1.M2)
   note: natural substrates, generic, protein
   ids: MetaCyc RXN-18673
3. lactose = allolactose
   enzyme:  (EC 5.4.1)
   note: natural substrates
   ids: MetaCyc RXN0-5363